# Troponin T, cardiac muscle (gene TNNT2, UniProt P45379, HMDBP08063, locus 1q32); also called Cardiac muscle troponin T, TnTc, cTnT

Organism: Homo sapiens
General function: Translation, ribosomal structure and biogenesis
Specific function: Troponin T is the tropomyosin-binding subunit of troponin, the thin filament regulatory complex which confers calcium-sensitivity to striated muscle actomyosin ATPase activity
Domains: Troponin (PF00992)

## Pathways
Acebutolol Action Pathway (SMP00296); Alprenolol Action Pathway (SMP00297); Amiodarone Action Pathway (SMP00665); Amlodipine Action Pathway (SMP00376); Arbutamine Action Pathway (SMP00664); Atenolol Action Pathway (SMP00298); Betaxolol Action Pathway (SMP00299); Bevantolol Action Pathway (SMP00668); Bisoprolol Action Pathway (SMP00300); Bopindolol Action Pathway (SMP00657); Bupranolol Action Pathway (SMP00670); Carteolol Action Pathway (SMP00658); Carvedilol Action Pathway (SMP00367); Diltiazem Action Pathway (SMP00359); Disopyramide Action Pathway (SMP00325); Dobutamine Action Pathway (SMP00662); Epinephrine Action Pathway (SMP00661); Esmolol Action Pathway (SMP00301); Felodipine Action Pathway (SMP00377); Flecainide Action Pathway (SMP00331); Fosphenytoin (Antiarrhythmic) Action Pathway (SMP00326); Ibutilide Action Pathway (SMP00332); Isoprenaline Action Pathway (SMP00663); Isradipine Action Pathway (SMP00378); Labetalol Action Pathway (SMP00368); Levobunolol Action Pathway (SMP00666); Lidocaine (Antiarrhythmic) Action Pathway (SMP00328); Metipranolol Action Pathway (SMP00667); Metoprolol Action Pathway (SMP00302); Mexiletine Action Pathway (SMP00329); Muscle/Heart Contraction (SMP00588); Nadolol Action Pathway (SMP00303); Nebivolol Action Pathway (SMP00366); Nifedipine Action Pathway (SMP00379); Nimodipine Action Pathway (SMP00380); Nisoldipine Action Pathway (SMP00381); Nitrendipine Action Pathway (SMP00382); Oxprenolol Action Pathway (SMP00304); Penbutolol Action Pathway (SMP00305); Phenytoin (Antiarrhythmic) Action Pathway (SMP00327); Pindolol Action Pathway (SMP00306); Practolol Action Pathway (SMP00669); Procainamide (Antiarrhythmic) Action Pathway (SMP00324); Propranolol Action Pathway (SMP00307); Quinidine Action Pathway (SMP00323); Sotalol Action Pathway (SMP00660); Timolol Action Pathway (SMP00659); Tocainide Action Pathway (SMP00330); Verapamil Action Pathway (SMP00375)

## Associated metabolites
Calcium

## References
PMID 14702039, PMID 16710414, PMID 7498159, PMID 11106718, PMID 12707239, PMID 12974739, PMID 15563892, PMID 15769782, PMID 16199542, PMID 15542288, PMID 8344420, PMID 8088824, PMID 8576938, PMID 7534662, PMID 7895342, PMID 9482583, PMID 9689598, PMID 12840750, PMID 8205619, PMID 7898523, PMID 8989109, PMID 9060892, PMID 10525521, PMID 9140840, PMID 11034944, PMID 11684629, PMID 16651346